pathway: Biosynthesis of ansamycins

ModelSEED model template for fungi. Each reaction is followed by the functional roles that bring it into a model.

Kanosamine 6-phosphate <=> Aminofructose 6-phosphate (rxn04442; conditional)
ribose-5-phosphate + Aminofructose 6-phosphate <=> Sedoheptulose7-phosphate + Iminoerythrose 4-phosphate (rxn04443; conditional)
H2O + Phosphoenolpyruvate + Iminoerythrose 4-phosphate <=> Phosphate + AminoDAHP (rxn04444; gapfilling)
AminoDAHP <=> Phosphate + AminoDHQ (rxn04445; gapfilling)
AminoDHQ <=> H2O + AminoDHS (rxn04446; gapfilling)
AminoDHS <=> H2O + H+ + AHBA (rxn04448; conditional)
NAD + UDP-glucose <=> NADH + H+ + UDP-3-ketoglucose (rxn04447; gapfilling)